MNXR136509: rbs_455

Reaction: D-mannose [side 1] + Lev-EIIBCD-phosphate [side 2] = alpha-D-mannose 6-phosphate [side 2] + Lev-EIIBCD [side 2]
Not balanced or not checked. Transport between compartments.
Compounds:
- D-mannose (MNXM1364107; chebi:4208), C6H12O6, charge 0, SMILES OC[C@H]1OC(O)[C@@H](O)[C@@H](O)[C@@H]1O
- Lev-EIIBCD-phosphate (MNXM8838; seedM:cpd16172)
- alpha-D-mannose 6-phosphate (MNXM1364108; chebi:60332), C6H11O9P, charge -2, SMILES O=P([O-])([O-])OC[C@H]1O[C@H](O)[C@@H](O)[C@@H](O)[C@@H]1O
- Lev-EIIBCD (MNXM8837; seedM:cpd16173)

The same reaction in each source database:
- ModelSEED rxn11143 (rbs_455): D-Mannose [inside] + Lev-EIIBCD-phosphate [outside] = D-mannose-6-phosphate [outside] + Lev-EIIBCD [outside]
